Pathway figure: Hypoxia–reoxygenation stress in plants
Paper: The hypoxia–reoxygenation stress in plants. José León, et al. J Exp Bot. 2021 Aug 11;72(16):5841-5856. PMC8355755, F3

Caption: Alternative oxidase (AOX) modulates nitrogen metabolism and the phytoglobin cycle in mitochondria during hypoxia and subsequent reoxygenation. Under low-oxygen conditions (left side), AOX and complex IV of mitochondria use nitrite (NO2–) as acceptor of the electron transport chain, thus enhancing NO production. In parallel, electrons from ubiquinone (Q), besides being delivered to AOX, are also delivered to complex III, allowing the production of superoxide anion (O2–). NO and O2– react to form the nitrating agent peroxynitrite (ONO2–). Both NO and ONO2– trigger post-translational modifications (PTMs) such as cysteine S-nitrosylation and tyrosine nitration. During the reoxygenation after hypoxia (right side), both AOX and complex IV use O2 as electron acceptor and Q delivers electrons mainly to AOX and marginally to complex III, thus attenuating O2– production. In addition, the residual AOX-catalyzed conversion of nitrite to NO is attenuated by coupling to the phytoglobin (PGB) cycle with NO-dioxygenase activity that converts NO back to nitrate (NO3–), which is incorporated into the nitrate assimilation pathway.
